Organism: Hypericum androsaemum (Tutsan)

Member: Chalcone synthase, UniProt Q9FUB7, EC 2.3.1.74
  (E)-4-coumaroyl-CoA + 3 malonyl-CoA + 3 H(+) = 2',4,4',6'-tetrahydroxychalcone + 3 CO2 + 4 CoA [RHEA:11128] PMID:12795704
  Function: The primary product of this enzyme is 4,2',4',6'-tetrahydroxychalcone (also termed naringenin-chalcone or chalcone) which undergoes enzyme-catalyzed or spontaneous isomerization into naringenin.

Pathway: flavonoid biosynthesis (secondary metabolite biosynthesis) in Hypericum androsaemum (Tutsan).
